Causal activity model. Organism: Homo sapiens.

1. receptor ligand activity, enabled by EFNB2 [PMID 12734395, PMID 16867992, PMID 22555806]
   input: EPHB4 [PMID 22555806]
   occurs in: plasma membrane (part of arterial system endothelium) [PMID 28931592]
   part of: angiogenesis [PMID 12734395, PMID 22555806]
   directly positively regulates (+) step 2 (EPHB4 ephrin receptor activity) [PMID 16867992, PMID 22555806]

2. ephrin receptor activity, enabled by EPHB4 [PMID 12734395, PMID 16867992, PMID 22555806]
   input: RASA1 [PMID 22555806]
   occurs in: plasma membrane (part of venous system endothelium) [PMID 12734395, PMID 8188704]
   part of: angiogenesis [PMID 12734395, PMID 28687708]
   directly positively regulates (+) step 3 (RASA1 GTPase activator activity) [PMID 22555806, PMID 30578106]

3. GTPase activator activity, enabled by RASA1 [PMID 2123878]
   occurs in: cytoplasm (part of venous system endothelium) [PMID 8360177]
   part of: ephrin receptor signaling pathway (part of angiogenesis) [PMID 22555806]

Gene products: EFNB2, EPHB4, RASA1

Model: EFNB2 ligand EPHB4 receptor in angiogenesis (Human)